A KEGG ortholog group

Pathways
* HIF-1 signaling pathway (map04066)
* Phagosome (map04145)
* Ferroptosis (map04216)
* Necroptosis (map04217)
* Neutrophil extracellular trap formation (map04613)
* NOD-like receptor signaling pathway (map04621)
* Leukocyte transendothelial migration (map04670)
* AGE-RAGE signaling pathway in diabetic complications (map04933)
* Alzheimer disease (map05010)
* Prion disease (map05020)
* Pathways of neurodegeneration - multiple diseases (map05022)
* Leishmaniasis (map05140)
* Coronavirus disease - COVID-19 (map05171)
* Diabetic cardiomyopathy (map05415)
* Lipid and atherosclerosis (map05417)

Diseases
* IFN-gamma/IL-12 axis (H00089)
* Chronic granulomatous disease (H00098)
* Granulibacter infection (H01167)

Functional classification
* KEGG Orthology (KO) > Brite Hierarchies > Protein families: genetic information processing > Membrane trafficking
* Membrane trafficking > Others > NADPH oxidases (Nox) and associated proteins > NADPH oxidases

This ortholog is NADPH oxidase 2.
KEGG ortholog K21421
Symbol: CYBB, NOX2, GP91
EC: 1.-.-.-

Genes in model organisms
* Homo sapiens (human): CYBB
* Mus musculus (house mouse): Cybb
* Rattus norvegicus (rat): Cybb
* Danio rerio (zebrafish): cybb

Cross-references
* GO: 0016175
* TC: 5.B.1.1.1

References
* Royer-Pokora B et al. Cloning the gene for an inherited human disorder--chronic granulomatous disease--on the basis of its chromosomal location. Nature 322:32-8 (1986) PMID:2425263
